RHEA:21172: L-idonate 5-dehydrogenase [NAD(P)(+)]

Enzyme classification: EC 1.1.1.264, L-idonate 5-dehydrogenase [NAD(P)(+)]; EC 1.1.1.366, L-idonate 5-dehydrogenase (NAD(+))
Equation: L-idonate + NAD(+) = 5-dehydro-D-gluconate + NADH + H(+)
Left side:
- L-idonate: CHEBI:17796; formula C6H11O7, charge -1; SMILES O=C([O-])[C@H](O)[C@@H](O)[C@H](O)[C@@H](O)CO
- NAD(+) [NAD(1−)]: CHEBI:57540; formula C21H26N7O14P2, charge -1; SMILES NC(=O)c1ccc[n+]([C@@H]2O[C@H](COP(=O)([O-])OP(=O)([O-])OC[C@H]3O[C@@H](n4cnc5c(N)ncnc54)[C@H](O)[C@@H]3O)[C@@H](O)[C@H]2O)c1
Right side:
- 5-dehydro-D-gluconate: CHEBI:58143; formula C6H9O7, charge -1; SMILES O=C(CO)[C@@H](O)[C@H](O)[C@@H](O)C(=O)[O-]
- NADH [NADH(2−)]: CHEBI:57945; formula C21H27N7O14P2, charge -2; SMILES NC(=O)C1=CN([C@@H]2O[C@H](COP(=O)([O-])OP(=O)([O-])OC[C@H]3O[C@@H](n4cnc5c(N)ncnc54)[C@H](O)[C@@H]3O)[C@@H](O)[C@H]2O)C=CC1
- H(+) [hydron]: CHEBI:15378; formula H, charge 1; SMILES [H+]
Reaction SMILES (left to right): O=C([O-])[C@H](O)[C@@H](O)[C@H](O)[C@@H](O)CO.NC(=O)C1=CC=C[N+]([C@@H]2O[C@H](COP(=O)([O-])OP(=O)([O-])OC[C@H]3O[C@@H](N4C=NC5=C4N=CN=C5N)[C@H](O)[C@@H]3O)[C@@H](O)[C@H]2O)=C1>>O=C(CO)[C@@H](O)[C@H](O)[C@@H](O)C(=O)[O-].NC(=O)C1=CN([C@@H]2O[C@H](COP(=O)([O-])OP(=O)([O-])OC[C@H]3O[C@@H](N4C=NC5=C4N=CN=C5N)[C@H](O)[C@@H]3O)[C@@H](O)[C@H]2O)C=CC1.[H+]
Status: approved, chemically balanced.
Gene Ontology function: GO:0102198 L-idonate 5-dehydrogenase (NAD+) activity
Cross-references: EcoCyc 1.1.1.264-RXN; MetaCyc 1.1.1.264-RXN; MetaCyc RXN-12107; KEGG R05683

Enzymes curated in Swiss-Prot (2 proteins, 2 organisms):
- Escherichia coli (strain K12): idnD, L-idonate 5-dehydrogenase (NAD(P)(+)) (P39346; experimental; PMID:9658018)
- Vitis vinifera (Grape): VIT_16s0100g00290, L-idonate 5-dehydrogenase (Q1PSI9; experimental; PMID:16567629)

Literature: PMID:16567629, PMID:9658018
